Two_Clusters_200nm_channels_sim-5 (Virtual Cell model, repository ChrisAlexNorman/SynaSim)

cloned from 'Two Clusters Master' owned by user cnorman
cloned from 'Model 2 - two clusters' owned by user Mendonca_et_al_2022
cloned from 'Model 2 - two clusters' owned by user SnFr_project1
cloned from 'Nat_Comm_project' owned by user virtual_synapse
cloned from 'CaM_project_11' owned by user yuliatimka_1_001
cloned from 'CaM_project_7' owned by user Volynski_1_001
cloned from 'CaM_project_6' owned by user yuliatimka_1_001
cloned from 'PCD_004_Gauss_pump1' owned by user Volynski_1_001
cloned from 'PCD_003_NL_pump1' owned by user yuliatimka_1_001
cloned from 'PCD_003_NL_pump1' owned by user Volynski_1_001
cloned from 'PCD_001' owned by user Volynski
cloned from '!Test model 1' owned by user yuliatimka

Compartments: extracellular; cytosol; Membrane

Species
- CaNrCaNrCaCrCaCr [cytosol]: initial (5.41E-9 * CaM1_initial)
- CaEnB2 [cytosol]: initial 16.551
- CaNrCaNrCaCtCr [cytosol]: initial (5.63E-8 * CaM1_initial)
- ATPCa [cytosol]: initial 0.014
- CaEnB1 [cytosol]: initial 10.304
- EnB2 [cytosol]: initial 78.449
- NtNtCtCt [cytosol]: initial (0.996 * CaM1_initial)
- CaNtNrCtCt [cytosol]: initial (4.79E-4 * CaM1_initial)
- NtNtCaCtCr [cytosol]: initial (0.00322 * CaM1_initial)
- pump [Membrane]: initial (z < 0.415)
- NtNtCaCrCaCr [cytosol]: initial (3.09E-4 * CaM1_initial)
- ATP [cytosol]: initial 57.986
- Ca [cytosol]: initial 0.05
- CaNrCaNrCtCt [cytosol]: initial (1.74E-5 * CaM1_initial)
- CaNtNrCaCrCaCr [cytosol]: initial (1.49E-7 * CaM1_initial)
- CaNtNrCaCtCr [cytosol]: initial (1.55E-6 * CaM1_initial)
- EnB1 [cytosol]: initial 84.696
- Ca_extracellular [extracellular]: initial 0
- ntntctct [cytosol]: initial ((0.996 * (((x ^ 2.0) + (y ^ 2.0) + (z ^ 2.0)) >= 0.0841) * (z < 0.245) * mem1 * CaM2_initial) + (0.996 * (z >= 0.245) * mem2 * CaM2_initial))
- Cantnrctct [cytosol]: initial ((4.79E-4 * (((x ^ 2.0) + (y ^ 2.0) + (z ^ 2.0)) >= 0.0841) * (z < 0.245) * mem1 * CaM2_initial) + (4.79E-4 * (z >= 0.245) * mem2 * CaM2_initial))
- ntntCactcr [cytosol]: initial ((0.00322 * (((x ^ 2.0) + (y ^ 2.0) + (z ^ 2.0)) >= 0.0841) * (z < 0.245) * mem1 * CaM2_initial) + (0.00322 * (z >= 0.245) * mem2 * CaM2_initial))
- CanrCanrctct [cytosol]: initial ((1.74E-5 * (((x ^ 2.0) + (y ^ 2.0) + (z ^ 2.0)) >= 0.0841) * (z < 0.245) * mem1 * CaM2_initial) + (1.74E-5 * (z >= 0.245) * mem2 * CaM2_initial))
- CantnrCactcr [cytosol]: initial ((1.55E-6 * (((x ^ 2.0) + (y ^ 2.0) + (z ^ 2.0)) >= 0.0841) * (z < 0.245) * mem1 * CaM2_initial) + (1.55E-6 * (z >= 0.245) * mem2 * CaM2_initial))
- ntntCacrCacr [cytosol]: initial ((3.09E-4 * (((x ^ 2.0) + (y ^ 2.0) + (z ^ 2.0)) >= 0.0841) * (z < 0.245) * mem1 * CaM2_initial) + (3.09E-4 * (z >= 0.245) * mem2 * CaM2_initial))
- CanrCanrCactcr [cytosol]: initial ((5.63E-8 * (((x ^ 2.0) + (y ^ 2.0) + (z ^ 2.0)) >= 0.0841) * (z < 0.245) * mem1 * CaM2_initial) + (5.63E-8 * (z >= 0.245) * mem2 * CaM2_initial))
- CantnrCacrCacr [cytosol]: initial ((1.49E-7 * (((x ^ 2.0) + (y ^ 2.0) + (z ^ 2.0)) >= 0.0841) * (z < 0.245) * mem1 * CaM2_initial) + (1.49E-7 * (z >= 0.245) * mem2 * CaM2_initial))
- CanrCanrCacrCacr [cytosol]: initial ((5.41E-9 * (((x ^ 2.0) + (y ^ 2.0) + (z ^ 2.0)) >= 0.0841) * (z < 0.245) * mem1 * CaM2_initial) + (5.41E-9 * mem2 * CaM2_initial * (z >= 0.245)))
- CaChC1PQ1_Membrane [Membrane]: initial ((x >= (xC1PQ1 - (0.5 * dC1PQ1))) * (x <= (xC1PQ1 + (0.5 * dC1PQ1))) * (y >= (yC1PQ1 - (0.5 * dC1PQ1))) * (y <= (yC1PQ1 + (0.5 * dC1PQ1))) * (z >= 0.42))
- CaChC1PQ2_Membrane [Membrane]: initial ((x >= (xC1PQ2 - (0.5 * dC1PQ2))) * (x <= (xC1PQ2 + (0.5 * dC1PQ2))) * (y >= (yC1PQ2 - (0.5 * dC1PQ2))) * (y <= (yC1PQ2 + (0.5 * dC1PQ2))) * (z >= 0.42))
- CaChC1PQ3_Membrane [Membrane]: initial ((x >= (xC1PQ3 - (0.5 * dC1PQ3))) * (x <= (xC1PQ3 + (0.5 * dC1PQ3))) * (y >= (yC1PQ3 - (0.5 * dC1PQ3))) * (y <= (yC1PQ3 + (0.5 * dC1PQ3))) * (z >= 0.42))
- CaChC1PQ4_Membrane [Membrane]: initial ((x >= (xC1PQ4 - (0.5 * dC1PQ4))) * (x <= (xC1PQ4 + (0.5 * dC1PQ4))) * (y >= (yC1PQ4 - (0.5 * dC1PQ4))) * (y <= (yC1PQ4 + (0.5 * dC1PQ4))) * (z >= 0.42))
- CaChC1PQ6_Membrane [Membrane]: initial ((x >= (xC1PQ6 - (0.5 * dC1PQ6))) * (x <= (xC1PQ6 + (0.5 * dC1PQ6))) * (y >= (yC1PQ6 - (0.5 * dC1PQ6))) * (y <= (yC1PQ6 + (0.5 * dC1PQ6))) * (z >= 0.42))
- CaChC1PQ5_Membrane [Membrane]: initial ((x >= (xC1PQ5 - (0.5 * dC1PQ5))) * (x <= (xC1PQ5 + (0.5 * dC1PQ5))) * (y >= (yC1PQ5 - (0.5 * dC1PQ5))) * (y <= (yC1PQ5 + (0.5 * dC1PQ5))) * (z >= 0.42))
- CaChC1PQ7_Membrane [Membrane]: initial ((x >= (xC1PQ7 - (0.5 * dC1PQ7))) * (x <= (xC1PQ7 + (0.5 * dC1PQ7))) * (y >= (yC1PQ7 - (0.5 * dC1PQ7))) * (y <= (yC1PQ7 + (0.5 * dC1PQ7))) * (z >= 0.42))
- CaChC1N1_Membrane [Membrane]: initial ((x >= (xC1N1 - (0.5 * dC1N1))) * (x <= (xC1N1 + (0.5 * dC1N1))) * (y >= (yC1N1 - (0.5 * dC1N1))) * (y <= (yC1N1 + (0.5 * dC1N1))) * (z >= 0.42))
- CaChC1N5_Membrane [Membrane]: initial ((x >= (xC1N5 - (0.5 * dC1N5))) * (x <= (xC1N5 + (0.5 * dC1N5))) * (y >= (yC1N5 - (0.5 * dC1N5))) * (y <= (yC1N5 + (0.5 * dC1N5))) * (z >= 0.42))
- CaChC1R1_Membrane [Membrane]: initial ((x >= (xC1R1 - (0.5 * dC1R1))) * (x <= (xC1R1 + (0.5 * dC1R1))) * (y >= (yC1R1 - (0.5 * dC1R1))) * (y <= (yC1R1 + (0.5 * dC1R1))) * (z >= 0.42))
- CaChC1N2_Membrane [Membrane]: initial ((x >= (xC1N2 - (0.5 * dC1N2))) * (x <= (xC1N2 + (0.5 * dC1N2))) * (y >= (yC1N2 - (0.5 * dC1N2))) * (y <= (yC1N2 + (0.5 * dC1N2))) * (z >= 0.42))
- CaChC1N8_Membrane [Membrane]: initial ((x >= (xC1N8 - (0.5 * dC1N8))) * (x <= (xC1N8 + (0.5 * dC1N8))) * (y >= (yC1N8 - (0.5 * dC1N8))) * (y <= (yC1N8 + (0.5 * dC1N8))) * (z >= 0.42))
- CaChC1N7_Membrane [Membrane]: initial ((x >= (xC1N7 - (0.5 * dC1N7))) * (x <= (xC1N7 + (0.5 * dC1N7))) * (y >= (yC1N7 - (0.5 * dC1N7))) * (y <= (yC1N7 + (0.5 * dC1N7))) * (z >= 0.42))
- CaChC1N4_Membrane [Membrane]: initial ((x >= (xC1N4 - (0.5 * dC1N4))) * (x <= (xC1N4 + (0.5 * dC1N4))) * (y >= (yC1N4 - (0.5 * dC1N4))) * (y <= (yC1N4 + (0.5 * dC1N4))) * (z >= 0.42))
- CaChC1N6_Membrane [Membrane]: initial ((x >= (xC1N6 - (0.5 * dC1N6))) * (x <= (xC1N6 + (0.5 * dC1N6))) * (y >= (yC1N6 - (0.5 * dC1N6))) * (y <= (yC1N6 + (0.5 * dC1N6))) * (z >= 0.42))
- CaChC1N3_Membrane [Membrane]: initial ((x >= (xC1N3 - (0.5 * dC1N3))) * (x <= (xC1N3 + (0.5 * dC1N3))) * (y >= (yC1N3 - (0.5 * dC1N3))) * (y <= (yC1N3 + (0.5 * dC1N3))) * (z >= 0.42))
- CaChC2N3_Membrane [Membrane]: initial ((x >= (xC2N3 - (0.5 * dC2N3))) * (x <= (xC2N3 + (0.5 * dC2N3))) * (y >= (yC2N3 - (0.5 * dC2N3))) * (y <= (yC2N3 + (0.5 * dC2N3))) * (z >= 0.42))
- CaChC2N1_Membrane [Membrane]: initial ((x >= (xC2N1 - (0.5 * dC2N1))) * (x <= (xC2N1 + (0.5 * dC2N1))) * (y >= (yC2N1 - (0.5 * dC2N1))) * (y <= (yC2N1 + (0.5 * dC2N1))) * (z >= 0.42))
- CaChC2N8_Membrane [Membrane]: initial ((x >= (xC2N8 - (0.5 * dC2N8))) * (x <= (xC2N8 + (0.5 * dC2N8))) * (y >= (yC2N8 - (0.5 * dC2N8))) * (y <= (yC2N8 + (0.5 * dC2N8))) * (z >= 0.42))
- CaChC2N7_Membrane [Membrane]: initial ((x >= (xC2N7 - (0.5 * dC2N7))) * (x <= (xC2N7 + (0.5 * dC2N7))) * (y >= (yC2N7 - (0.5 * dC2N7))) * (y <= (yC2N7 + (0.5 * dC2N7))) * (z >= 0.42))
- CaChC2N4_Membrane [Membrane]: initial ((x >= (xC2N4 - (0.5 * dC2N4))) * (x <= (xC2N4 + (0.5 * dC2N4))) * (y >= (yC2N4 - (0.5 * dC2N4))) * (y <= (yC2N4 + (0.5 * dC2N4))) * (z >= 0.42))
- CaChC2PQ7_Membrane [Membrane]: initial ((x >= (xC2PQ7 - (0.5 * dC2PQ7))) * (x <= (xC2PQ7 + (0.5 * dC2PQ7))) * (y >= (yC2PQ7 - (0.5 * dC2PQ7))) * (y <= (yC2PQ7 + (0.5 * dC2PQ7))) * (z >= 0.42))
- CaChC2N5_Membrane [Membrane]: initial ((x >= (xC2N5 - (0.5 * dC2N5))) * (x <= (xC2N5 + (0.5 * dC2N5))) * (y >= (yC2N5 - (0.5 * dC2N5))) * (y <= (yC2N5 + (0.5 * dC2N5))) * (z >= 0.42))
- CaChC2PQ5_Membrane [Membrane]: initial ((x >= (xC2PQ5 - (0.5 * dC2PQ5))) * (x <= (xC2PQ5 + (0.5 * dC2PQ5))) * (y >= (yC2PQ5 - (0.5 * dC2PQ5))) * (y <= (yC2PQ5 + (0.5 * dC2PQ5))) * (z >= 0.42))
- CaChC2N2_Membrane [Membrane]: initial ((x >= (xC2N2 - (0.5 * dC2N2))) * (x <= (xC2N2 + (0.5 * dC2N2))) * (y >= (yC2N2 - (0.5 * dC2N2))) * (y <= (yC2N2 + (0.5 * dC2N2))) * (z >= 0.42))
- CaChC2PQ2_Membrane [Membrane]: initial ((x >= (xC2PQ2 - (0.5 * dC2PQ2))) * (x <= (xC2PQ2 + (0.5 * dC2PQ2))) * (y >= (yC2PQ2 - (0.5 * dC2PQ2))) * (y <= (yC2PQ2 + (0.5 * dC2PQ2))) * (z >= 0.42))
- CaChC2PQ3_Membrane [Membrane]: initial ((x >= (xC2PQ3 - (0.5 * dC2PQ3))) * (x <= (xC2PQ3 + (0.5 * dC2PQ3))) * (y >= (yC2PQ3 - (0.5 * dC2PQ3))) * (y <= (yC2PQ3 + (0.5 * dC2PQ3))) * (z >= 0.42))
- CaChC2PQ1_Membrane [Membrane]: initial ((x >= (xC2PQ1 - (0.5 * dC2PQ1))) * (x <= (xC2PQ1 + (0.5 * dC2PQ1))) * (y >= (yC2PQ1 - (0.5 * dC2PQ1))) * (y <= (yC2PQ1 + (0.5 * dC2PQ1))) * (z >= 0.42))
- CaChC2PQ4_Membrane [Membrane]: initial ((x >= (xC2PQ4 - (0.5 * dC2PQ4))) * (x <= (xC2PQ4 + (0.5 * dC2PQ4))) * (y >= (yC2PQ4 - (0.5 * dC2PQ4))) * (y <= (yC2PQ4 + (0.5 * dC2PQ4))) * (z >= 0.42))
- CaChC2R1_Membrane [Membrane]: initial ((x >= (xC2R1 - (0.5 * dC2R1))) * (x <= (xC2R1 + (0.5 * dC2R1))) * (y >= (yC2R1 - (0.5 * dC2R1))) * (y <= (yC2R1 + (0.5 * dC2R1))) * (z >= 0.42))
- CaChC2PQ6_Membrane [Membrane]: initial ((x >= (xC2PQ6 - (0.5 * dC2PQ6))) * (x <= (xC2PQ6 + (0.5 * dC2PQ6))) * (y >= (yC2PQ6 - (0.5 * dC2PQ6))) * (y <= (yC2PQ6 + (0.5 * dC2PQ6))) * (z >= 0.42))
- CaChC2N6_Membrane [Membrane]: initial ((x >= (xC2N6 - (0.5 * dC2N6))) * (x <= (xC2N6 + (0.5 * dC2N6))) * (y >= (yC2N6 - (0.5 * dC2N6))) * (y <= (yC2N6 + (0.5 * dC2N6))) * (z >= 0.42))

Reactions
1. EnB2 reaction: EnB2 [cytosol] + Ca [cytosol] <=> CaEnB2 [cytosol]
   rate = (((Kf * EnB2) * Ca) - (Kr * CaEnB2))
   with Kf = 11 s-1.uM-1, Kr = 2.607 s-1
   in cytosol
2. (ddd): CaNtNrCaCtCr [cytosol] + Ca [cytosol] <=> CaNtNrCaCrCaCr [cytosol]
   rate = (((Kf * CaNtNrCaCtCr) * Ca) - (Kr * CaNtNrCaCrCaCr))
   with Kf = 25 s-1.uM-1, Kr = 13 s-1
   in cytosol
3. (aaa): NtNtCaCrCaCr [cytosol] + Ca [cytosol] <=> CaNtNrCaCrCaCr [cytosol]
   rate = (((Kf * NtNtCaCrCaCr) * Ca) - (Kr * CaNtNrCaCrCaCr))
   with Kf = 1540 s-1.uM-1, Kr = 160000 s-1
   in cytosol
4. (bb): CaNtNrCtCt [cytosol] + Ca [cytosol] <=> CaNrCaNrCtCt [cytosol]
   rate = (((Kf * CaNtNrCtCt) * Ca) - (Kr * CaNrCaNrCtCt))
   with Kf = 32000 s-1.uM-1, Kr = 44000 s-1
   in cytosol
5. (dd): NtNtCaCtCr [cytosol] + Ca [cytosol] <=> NtNtCaCrCaCr [cytosol]
   rate = (((Kf * NtNtCaCtCr) * Ca) - (Kr * NtNtCaCrCaCr))
   with Kf = 25 s-1.uM-1, Kr = 13 s-1
   in cytosol
6. (bbb): CaNtNrCaCtCr [cytosol] + Ca [cytosol] <=> CaNrCaNrCaCtCr [cytosol]
   rate = (((Kf * CaNtNrCaCtCr) * Ca) - (Kr * CaNrCaNrCaCtCr))
   with Kf = 32000 s-1.uM-1, Kr = 44000 s-1
   in cytosol
7. (dddd): Ca [cytosol] + CaNrCaNrCaCtCr [cytosol] <=> CaNrCaNrCaCrCaCr [cytosol]
   rate = (((Kf * Ca) * CaNrCaNrCaCtCr) - (Kr * CaNrCaNrCaCrCaCr))
   with Kf = 25 s-1.uM-1, Kr = 13 s-1
   in cytosol
8. (A): ntntctct [cytosol] + Ca [cytosol] <=> Cantnrctct [cytosol]
   rate = (((Kf * ntntctct) * Ca) - (Kr * Cantnrctct))
   with Kf = 1540 s-1.uM-1, Kr = 160000 s-1
   in cytosol
9. (cc): Ca [cytosol] + CaNtNrCtCt [cytosol] <=> CaNtNrCaCtCr [cytosol]
   rate = (((Kf * Ca) * CaNtNrCtCt) - (Kr * CaNtNrCaCtCr))
   with Kf = 168 s-1.uM-1, Kr = 2600 s-1
   in cytosol
10. (a): NtNtCtCt [cytosol] + Ca [cytosol] <=> CaNtNrCtCt [cytosol]
   rate = (((Kf * NtNtCtCt) * Ca) - (Kr * CaNtNrCtCt))
   with Kf = 1540 s-1.uM-1, Kr = 160000 s-1
   in cytosol
11. (C): ntntctct [cytosol] + Ca [cytosol] <=> ntntCactcr [cytosol]
   rate = (((Kf * ntntctct) * Ca) - (Kr * ntntCactcr))
   with Kf = 168 s-1.uM-1, Kr = 2600 s-1
   in cytosol
12. (CCC): CanrCanrctct [cytosol] + Ca [cytosol] <=> CanrCanrCactcr [cytosol]
   rate = (((Kf * CanrCanrctct) * Ca) - (Kr * CanrCanrCactcr))
   with Kf = 168 s-1.uM-1, Kr = 2600 s-1
   in cytosol
13. (BB): Ca [cytosol] + Cantnrctct [cytosol] <=> CanrCanrctct [cytosol]
   rate = (((Kf * Ca) * Cantnrctct) - (Kr * CanrCanrctct))
   with Kf = 32000 s-1.uM-1, Kr = 44000 s-1
   in cytosol
14. (CC): Ca [cytosol] + Cantnrctct [cytosol] <=> CantnrCactcr [cytosol]
   rate = (((Kf * Ca) * Cantnrctct) - (Kr * CantnrCactcr))
   with Kf = 168 s-1.uM-1, Kr = 2600 s-1
   in cytosol
15. (BBB): CantnrCactcr [cytosol] + Ca [cytosol] <=> CanrCanrCactcr [cytosol]
   rate = (((Kf * CantnrCactcr) * Ca) - (Kr * CanrCanrCactcr))
   with Kf = 32000 s-1.uM-1, Kr = 44000 s-1
   in cytosol
16. (DDD): CantnrCactcr [cytosol] + Ca [cytosol] <=> CantnrCacrCacr [cytosol]
   rate = (((Kf * CantnrCactcr) * Ca) - (Kr * CantnrCacrCacr))
   with Kf = 25 s-1.uM-1, Kr = 13 s-1
   in cytosol
17. (AAA): ntntCacrCacr [cytosol] + Ca [cytosol] <=> CantnrCacrCacr [cytosol]
   rate = (((Kf * ntntCacrCacr) * Ca) - (Kr * CantnrCacrCacr))
   with Kf = 1540 s-1.uM-1, Kr = 160000 s-1
   in cytosol
18. (BBBB): CantnrCacrCacr [cytosol] + Ca [cytosol] <=> CanrCanrCacrCacr [cytosol]
   rate = (((Kf * CantnrCacrCacr) * Ca) - (Kr * CanrCanrCacrCacr))
   with Kf = 32000 s-1.uM-1, Kr = 44000 s-1
   in cytosol
19. r2: ntntCacrCacr [cytosol] <=> NtNtCaCrCaCr [cytosol]
   rate = ((Kf * ntntCacrCacr) - (Kr * NtNtCaCrCaCr))
   with Kf = 1e+06 s-1, Kr = 0 s-1
   in cytosol
20. (ccc): Ca [cytosol] + CaNrCaNrCtCt [cytosol] <=> CaNrCaNrCaCtCr [cytosol]
   rate = (((Kf * Ca) * CaNrCaNrCtCt) - (Kr * CaNrCaNrCaCtCr))
   with Kf = 168 s-1.uM-1, Kr = 2600 s-1
   in cytosol
21. EnB1 reaction: EnB1 [cytosol] + Ca [cytosol] <=> CaEnB1 [cytosol]
   rate = (((Kf * EnB1) * Ca) - (Kr * CaEnB1))
   with Kf = 87 s-1.uM-1, Kr = 35.757 s-1
   in cytosol
22. (bbbb): Ca [cytosol] + CaNtNrCaCrCaCr [cytosol] <=> CaNrCaNrCaCrCaCr [cytosol]
   rate = (((Kf * Ca) * CaNtNrCaCrCaCr) - (Kr * CaNrCaNrCaCrCaCr))
   with Kf = 32000 s-1.uM-1, Kr = 44000 s-1
   in cytosol
23. (c): NtNtCtCt [cytosol] + Ca [cytosol] <=> NtNtCaCtCr [cytosol]
   rate = (((Kf * NtNtCtCt) * Ca) - (Kr * NtNtCaCtCr))
   with Kf = 168 s-1.uM-1, Kr = 2600 s-1
   in cytosol
24. (aa): NtNtCaCtCr [cytosol] + Ca [cytosol] <=> CaNtNrCaCtCr [cytosol]
   rate = (((Kf * NtNtCaCtCr) * Ca) - (Kr * CaNtNrCaCtCr))
   with Kf = 1540 s-1.uM-1, Kr = 160000 s-1
   in cytosol
25. (AA): ntntCactcr [cytosol] + Ca [cytosol] <=> CantnrCactcr [cytosol]
   rate = (((Kf * ntntCactcr) * Ca) - (Kr * CantnrCactcr))
   with Kf = 1540 s-1.uM-1, Kr = 160000 s-1
   in cytosol
26. (DD): ntntCactcr [cytosol] + Ca [cytosol] <=> ntntCacrCacr [cytosol]
   rate = (((Kf * ntntCactcr) * Ca) - (Kr * ntntCacrCacr))
   with Kf = 25 s-1.uM-1, Kr = 13 s-1
   in cytosol
27. r0: CanrCanrCacrCacr [cytosol] <=> CaNrCaNrCaCrCaCr [cytosol]
   rate = ((Kf * CanrCanrCacrCacr) - (Kr * CaNrCaNrCaCrCaCr))
   with Kf = 1e+06 s-1, Kr = 0 s-1
   in cytosol
28. r1: CantnrCacrCacr [cytosol] <=> CaNtNrCaCrCaCr [cytosol]
   rate = ((Kf * CantnrCacrCacr) - (Kr * CaNtNrCaCrCaCr))
   with Kf = 1e+06 s-1, Kr = 0 s-1
   in cytosol
29. Ca to ATP binding: Ca [cytosol] + ATP [cytosol] <=> ATPCa [cytosol]
   rate = (((Kf * Ca) * ATP) - (Kr * ATPCa))
   with Kf = 500 s-1.uM-1, Kr = 100000 s-1
   in cytosol
30. (DDDD): CanrCanrCactcr [cytosol] + Ca [cytosol] <=> CanrCanrCacrCacr [cytosol]
   rate = (((Kf * CanrCanrCactcr) * Ca) - (Kr * CanrCanrCacrCacr))
   with Kf = 25 s-1.uM-1, Kr = 13 s-1
   in cytosol
31. Membrane Extrusion pump: Ca_extracellular [extracellular] <=> Ca [cytosol]
   modifier: pump [Membrane] (raises the rate)
   rate = - (pump * beta * krem * (Ca - Ca_rest) / adjust)
   with Ca_rest = 0.05 uM
   in Membrane
32. Cluster1_PQ1: Ca_extracellular [extracellular] <=> Ca [cytosol]
   modifier: CaChC1PQ1_Membrane [Membrane]
   rate = CaChC1PQ1_Membrane * ((-376.24881417690744*t+0.2330031970437495)*(t>=0.0004336004546885103)*(t<0.0005102765553831001)) + ((785.7334289101013*t+-0.3601634640547495)*(t>=0.0005106308302685254)*(t<0.0007366061100433631)) + ((791.6014568314304*t+-0.36414595347994827)*(t>=0.0007400758454085891)*(t<0.00080207853572438))
   in Membrane
33. Cluster1_PQ2: Ca_extracellular [extracellular] <=> Ca [cytosol]
   modifier: CaChC1PQ2_Membrane [Membrane]
   rate = CaChC1PQ2_Membrane * 0.0
   in Membrane
34. Cluster1_PQ3: Ca_extracellular [extracellular] <=> Ca [cytosol]
   modifier: CaChC1PQ3_Membrane [Membrane]
   rate = CaChC1PQ3_Membrane * 0.0
   in Membrane
35. Cluster1_PQ4: Ca_extracellular [extracellular] <=> Ca [cytosol]
   modifier: CaChC1PQ4_Membrane [Membrane]
   rate = CaChC1PQ4_Membrane * 0.0
   in Membrane
36. Cluster1_PQ6: Ca_extracellular [extracellular] <=> Ca [cytosol]
   modifier: CaChC1PQ6_Membrane [Membrane]
   rate = CaChC1PQ6_Membrane * ((871.4113134785472*t+-0.42960641513707437)*(t>=0.0006641163040040487)*(t<0.000809571216556387))
   in Membrane
37. Cluster1_PQ5: Ca_extracellular [extracellular] <=> Ca [cytosol]
   modifier: CaChC1PQ5_Membrane [Membrane]
   rate = CaChC1PQ5_Membrane * 0.0
   in Membrane
38. Cluster1_PQ7: Ca_extracellular [extracellular] <=> Ca [cytosol]
   modifier: CaChC1PQ7_Membrane [Membrane]
   rate = CaChC1PQ7_Membrane * 0.0
   in Membrane
39. Cluster1_N1: Ca_extracellular [extracellular] <=> Ca [cytosol]
   modifier: CaChC1N1_Membrane [Membrane]
   rate = CaChC1N1_Membrane * 0.0
   in Membrane
40. Cluster1_N5: Ca_extracellular [extracellular] <=> Ca [cytosol]
   modifier: CaChC1N5_Membrane [Membrane]
   rate = CaChC1N5_Membrane * 0.0
   in Membrane
41. Cluster1_R1: Ca_extracellular [extracellular] <=> Ca [cytosol]
   modifier: CaChC1R1_Membrane [Membrane]
   rate = CaChC1R1_Membrane * ((161.61357607109028*t+-0.040797540177725716)*(t>=0.0005253827644946604)*(t<0.0025))
   in Membrane
42. Cluster1_N2: Ca_extracellular [extracellular] <=> Ca [cytosol]
   modifier: CaChC1N2_Membrane [Membrane]
   rate = CaChC1N2_Membrane * ((971.0937766994501*t+-0.49588975707627775)*(t>=0.0006303440573485212)*(t<0.0006593064246600706)) + ((952.7387251274691*t+-0.4837450632813678)*(t>=0.0006605215633907237)*(t<0.0007447161793101196))
   in Membrane
43. Cluster1_N8: Ca_extracellular [extracellular] <=> Ca [cytosol]
   modifier: CaChC1N8_Membrane [Membrane]
   rate = CaChC1N8_Membrane * 0.0
   in Membrane
44. Cluster1_N7: Ca_extracellular [extracellular] <=> Ca [cytosol]
   modifier: CaChC1N7_Membrane [Membrane]
   rate = CaChC1N7_Membrane * ((968.1190524334789*t+-0.4937910920297819)*(t>=0.000666013032421686)*(t<0.0007245590026304869)) + ((613.2313965494294*t+-0.2351078290310446)*(t>=0.0007296507566060037)*(t<0.0009217577561428297))
   in Membrane
45. Cluster1_N4: Ca_extracellular [extracellular] <=> Ca [cytosol]
   modifier: CaChC1N4_Membrane [Membrane]
   rate = CaChC1N4_Membrane * 0.0
   in Membrane
46. Cluster1_N6: Ca_extracellular [extracellular] <=> Ca [cytosol]
   modifier: CaChC1N6_Membrane [Membrane]
   rate = CaChC1N6_Membrane * ((641.0115730851884*t+-0.24304792359502847)*(t>=0.0008111721443427251)*(t<0.0008223645260296487))
   in Membrane
47. Cluster1_N3: Ca_extracellular [extracellular] <=> Ca [cytosol]
   modifier: CaChC1N3_Membrane [Membrane]
   rate = CaChC1N3_Membrane * ((959.4655844858124*t+-0.4878010435163416)*(t>=0.0006733974892615553)*(t<0.0007309253767946942)) + ((536.7538529993096*t+-0.168200799027444)*(t>=0.0007633592040015863)*(t<0.000936980015179042))
   in Membrane
48. Cluster2_N3: Ca_extracellular [extracellular] <=> Ca [cytosol]
   modifier: CaChC2N3_Membrane [Membrane]
   rate = CaChC2N3_Membrane * ((212.96954671980086*t+-0.06782795175216627)*(t>=0.0005123822553885069)*(t<0.000524680031026636)) + ((486.3897934556068*t+-0.21184556104408594)*(t>=0.0005275780839486038)*(t<0.0005661903472091599)) + ((738.2579966250445*t+-0.354563658823009)*(t>=0.000567467542697056)*(t<0.0005939595815857155)) + ((737.2145097724402*t+-0.35379673572693826)*(t>=0.0005957883854899249)*(t<0.0009320018347085184))
   in Membrane
49. Cluster2_N1: Ca_extracellular [extracellular] <=> Ca [cytosol]
   modifier: CaChC2N1_Membrane [Membrane]
   rate = CaChC2N1_Membrane * 0.0
   in Membrane
50. Cluster2_N8: Ca_extracellular [extracellular] <=> Ca [cytosol]
   modifier: CaChC2N8_Membrane [Membrane]
   rate = CaChC2N8_Membrane * 0.0
   in Membrane
51. Cluster2_N7: Ca_extracellular [extracellular] <=> Ca [cytosol]
   modifier: CaChC2N7_Membrane [Membrane]
   rate = CaChC2N7_Membrane * 0.0
   in Membrane
52. Cluster2_N4: Ca_extracellular [extracellular] <=> Ca [cytosol]
   modifier: CaChC2N4_Membrane [Membrane]
   rate = CaChC2N4_Membrane * 0.0
   in Membrane
53. Cluster2_PQ7: Ca_extracellular [extracellular] <=> Ca [cytosol]
   modifier: CaChC2PQ7_Membrane [Membrane]
   rate = CaChC2PQ7_Membrane * 0.0
   in Membrane
54. Cluster2_N5: Ca_extracellular [extracellular] <=> Ca [cytosol]
   modifier: CaChC2N5_Membrane [Membrane]
   rate = CaChC2N5_Membrane * 0.0
   in Membrane
55. Cluster2_PQ5: Ca_extracellular [extracellular] <=> Ca [cytosol]
   modifier: CaChC2PQ5_Membrane [Membrane]
   rate = CaChC2PQ5_Membrane * 0.0
   in Membrane
56. Cluster2_N2: Ca_extracellular [extracellular] <=> Ca [cytosol]
   modifier: CaChC2N2_Membrane [Membrane]
   rate = CaChC2N2_Membrane * ((975.8606255847893*t+-0.4987557641245677)*(t>=0.0006262954908530547)*(t<0.0006799887573789156))
   in Membrane
57. Cluster2_PQ2: Ca_extracellular [extracellular] <=> Ca [cytosol]
   modifier: CaChC2PQ2_Membrane [Membrane]
   rate = CaChC2PQ2_Membrane * 0.0
   in Membrane
58. Cluster2_PQ3: Ca_extracellular [extracellular] <=> Ca [cytosol]
   modifier: CaChC2PQ3_Membrane [Membrane]
   rate = CaChC2PQ3_Membrane * ((595.1560021143798*t+-0.24469949232519542)*(t>=0.0006677650427718766)*(t<0.0009954537524947964))
   in Membrane
59. Cluster2_PQ1: Ca_extracellular [extracellular] <=> Ca [cytosol]
   modifier: CaChC2PQ1_Membrane [Membrane]
   rate = CaChC2PQ1_Membrane * 0.0
   in Membrane
60. Cluster2_PQ4: Ca_extracellular [extracellular] <=> Ca [cytosol]
   modifier: CaChC2PQ4_Membrane [Membrane]
   rate = CaChC2PQ4_Membrane * 0.0
   in Membrane
61. Cluster2_R1: Ca_extracellular [extracellular] <=> Ca [cytosol]
   modifier: CaChC2R1_Membrane [Membrane]
   rate = CaChC2R1_Membrane * 0.0
   in Membrane
62. Cluster2_PQ6: Ca_extracellular [extracellular] <=> Ca [cytosol]
   modifier: CaChC2PQ6_Membrane [Membrane]
   rate = CaChC2PQ6_Membrane * 0.0
   in Membrane
63. Cluster2_N6: Ca_extracellular [extracellular] <=> Ca [cytosol]
   modifier: CaChC2N6_Membrane [Membrane]
   rate = CaChC2N6_Membrane * 0.0
   in Membrane

Parameters
d = 0.005 um; N = 1e+09 1; F = 96485.3 1; Ca_rest = 0.05 uM; Charge = 7.539e-05 1; h = 0.04 um; krem = 1500 s-1; beta = 0.089 um; adjust = 1 molecules.um-2; tmax = 0.0008125 s; A0 = 234730 1; sigma = 0.0001452 s
V0 = 0.122088 um3; CaM1_initial = 100 uM; CaM2_initial = 0 uM; deltAP = 0.02 s; q1 = 0 s; q2 = 0.02 s; mem1 = 1 1; mem2 = 1 1; rd = 0.06 uM; dC1PQ1 = 0.01 um; dC1PQ3 = 0.01 um; dC1PQ6 = 0.01 um
dC1PQ4 = 0.01 um; dC1PQ5 = 0.01 um; dC1PQ7 = 0.01 um; dC1PQ2 = 0.01 um; dC1N1 = 0.01 um; dC1N5 = 0.01 um; dC1R1 = 0.01 um; dC1N2 = 0.01 um; dC1N8 = 0.01 um; dC1N7 = 0.01 um; dC1N4 = 0.01 um; dC1N6 = 0.01 um
dC1N3 = 0.01 um; dC2N3 = 0.01 um; dC2N1 = 0.01 um; dC2N8 = 0.01 um; dC2N7 = 0.01 um; dC2N4 = 0.01 um; dC2PQ7 = 0.01 um; dC2N5 = 0.01 um; dC2PQ5 = 0.01 um; dC2N2 = 0.01 um; dC2PQ2 = 0.01 um; dC2PQ3 = 0.01 um
dC2PQ1 = 0.01 um; dC2PQ4 = 0.01 um; dC2R1 = 0.01 um; dC2PQ6 = 0.01 um; dC2N6 = 0.01 um; xC1N1 = 0.0239047 um; xC1N2 = -0.00237967 um; xC1N3 = 0.00924861 um; xC1N4 = -0.0115129 um; xC1N5 = -0.0071205 um; xC1N6 = 0.00549965 um; xC1N7 = 2.56972e-05 um
xC1N8 = 0.0205737 um; yC1N1 = 0.101417 um; yC1N2 = 0.102852 um; yC1N3 = 0.0866593 um; yC1N4 = 0.0844812 um; yC1N5 = 0.125161 um; yC1N6 = 0.0935662 um; yC1N7 = 0.0743135 um; yC1N8 = 0.0954929 um; yC1R1 = 0.0999483 um; xC1R1 = -1.74296e-05 um; xC2R1 = -0.00445575 um
yC2R1 = -0.0908017 um; xC2N1 = 0.0198894 um; xC2N2 = 0.00237176 um; xC2N3 = 0.00259236 um; xC2N4 = 0.00848926 um; xC2N5 = 0.00927017 um; xC2N6 = -0.00921617 um; xC2N7 = 0.0147022 um; xC2N8 = -0.0229269 um; yC2N1 = -0.0839664 um; yC2N2 = -0.10288 um; yC2N3 = -0.102573 um
yC2N4 = -0.118803 um; yC2N5 = -0.118213 um; yC2N6 = -0.0730689 um; yC2N7 = -0.126005 um; yC2N8 = -0.0930981 um; xC2PQ1 = 0.00580029 um; xC2PQ2 = 0.00391424 um; xC2PQ3 = -0.0136644 um; xC2PQ4 = 0.0114435 um; xC2PQ5 = 0.00878356 um; xC2PQ6 = 0.00221996 um; xC2PQ7 = -0.0156018 um
yC2PQ1 = -0.0986425 um; yC2PQ2 = -0.109082 um; yC2PQ3 = -0.0826355 um; yC2PQ4 = -0.0918095 um; yC2PQ5 = -0.0990448 um; yC2PQ6 = -0.105851 um; yC2PQ7 = -0.0816864 um; xC1PQ1 = 0.00645405 um; xC1PQ2 = 0.00263721 um; xC1PQ3 = 0.00123618 um; xC1PQ4 = -0.0173481 um; xC1PQ5 = -0.00496379 um
xC1PQ6 = 0.0209947 um; xC1PQ7 = 0.0271256 um; yC1PQ1 = 0.107897 um; yC1PQ2 = 0.096859 um; yC1PQ3 = 0.0992016 um; yC1PQ4 = 0.105542 um; yC1PQ5 = 0.112238 um; yC1PQ6 = 0.100926 um; yC1PQ7 = 0.106552 um